# hsa-miR-382-3p
Organism: Homo sapiens
Identifier: MIMAT0022697

Regulation collected from pathway and interaction resources:
HIF1A (Hypoxia-inducible factor 1-alpha) induces transcription of hsa-miR-382-3p [TransmiR; PMID 24914051]
HNF4A (Hepatocyte nuclear factor 4-alpha) induces transcription of hsa-miR-382-3p [TransmiR; PMID 23775631]